St6gal1: innate immunity interactions
Curated in InnateDB. Organism: Mus musculus.

Sox2 interacts with St6gal1 (physical association; St6gal1 dna). chromatin immunoprecipitation assay, squamous epithelial cell, squamous cell carcinoma cell, PMID 24909994